Category: A variety of other tissues
Organism: Homo sapiens
Source: UniProt tissue, tissue

Members (5):
ENPEP, F2RL2, PAPPA, PRG2, S100B